MNXR184489: peptidoglycan transpeptidase (Gram-negative bacteria)

Reaction: D-alanine (MNXM1105731) + a nascent peptidoglycan with D,D cross-links (meso-diaminopimelate containing) (MNXM744139) = CPD-17927 (MNXM744244) + CPD-17931 (MNXM744353)
Not balanced or not checked.
Compounds:
- D-alanine (MNXM1105731; chebi:57416), C3H7NO2, charge 0, SMILES C[C@@H]([NH3+])C(=O)[O-]
- a nascent peptidoglycan with D,D cross-links (meso-diaminopimelate containing) (MNXM744139; seedM:cpd31441), C129H201N14O47P2*3, charge -6, SMILES [*]O[C@@H]1O[C@H](CO)[C@@H](O[C@@H]2O[C@H](CO)[C@@H](O[*])[C@H](O)[C@H]2NC(C)=O)[C@H](O[C@H](C)C(=O)N[C@@H](C)C(=O)N[C@H](CCC(=O)N[C@@H](CCC[C@@H]([NH3+])C(=O)[O-])C(=O)N[C@H](C)C(=O)N[C@H](CCC[C@H](NC(=O)CC[C@@H](NC(=O)[C@H](C)NC(=O)[C@@H](C)O[C@@H]2[C@@H](NC(C)=O)[C@@H](OP(=O)([O-])OP(=O)([O-])OC/C=C(/C)CC/C=C(/C)CC/C=C(/C)CC/C=C(/C)CC/C=C(/C)CC/C=C(/C)CC/C=C(/C)CC/C=C(/C)CC/C=C(\C)CC/C=C(\C)CCC=C(C)C)O[C@H](CO)[C@H]2O[C@@H]2O[C@H](CO)[C@@H](O[*])[C@H](O)[C@H]2NC(C)=O)C(=O)[O-])C(=O)N[C@H](C)C(=O)[O-])C(=O)[O-])C(=O)[O-])[C@H]1NC(C)=O
- CPD-17927 (MNXM744244; seedM:cpd36499), C95H151N8O28P2*, charge -4, SMILES [*]O[C@H]1[C@H](O)[C@@H](NC(C)=O)[C@H](O[C@H]2[C@H](O[C@H](C)C(=O)N[C@@H](C)C(=O)N[C@H](CCC(=O)N[C@@H](CCC[C@@H]([NH3+])C(=O)[O-])C(=O)N[C@H](C)C(=O)N[C@H](C)C(=O)[O-])C(=O)[O-])[C@@H](NC(C)=O)[C@@H](OP(=O)([O-])OP(=O)([O-])OC/C=C(/C)CC/C=C(/C)CC/C=C(/C)CC/C=C(/C)CC/C=C(/C)CC/C=C(/C)CC/C=C(/C)CC/C=C(/C)CC/C=C(\C)CC/C=C(\C)CCC=C(C)C)O[C@@H]2CO)O[C@@H]1CO
- CPD-17931 (MNXM744353; seedM:cpd37093), C37H57N7O21*2, charge -2, SMILES [*]O[C@@H]1O[C@H](CO)[C@@H](O[C@@H]2O[C@H](CO)[C@@H](O[*])[C@H](O)[C@H]2NC(C)=O)[C@H](O[C@H](C)C(=O)N[C@@H](C)C(=O)N[C@H](CCC(=O)N[C@@H](CCC[C@@H]([NH3+])C(=O)[O-])C(=O)N[C@H](C)C(=O)[O-])C(=O)[O-])[C@H]1NC(C)=O

The same reaction in each source database:
- ModelSEED rxn42215 (peptidoglycan transpeptidase (Gram-negative bacteria)): CPD-17927 + CPD-17931 = D-Alanine + a nascent peptidoglycan with D,D cross-links (meso-diaminopimelate containing)
